MNXR107562: R02520

Reaction: CO2 + 2,5-dihydroxybenzaldehyde + H2O = H(+) + homogentisate + O2
Mass and charge balanced.
EC numbers: 1.13.12.-

The same reaction in each source database:
- KEGG R02520: Homogentisate + Oxygen <=> Gentisate aldehyde + CO2 + H2O
- ModelSEED rxn01826 (R02520): O2 + H+ + Homogentisate = H2O + CO2 + Gentisate aldehyde
- VMH HGNTO: O2 + h + homogentisate => Water + Carbon dioxide + Gentisate aldehyde
